EC 1.14.13.51: 6-oxocineole dehydrogenase

Class: Oxidoreductases (EC 1.-.-.-) > Acting on paired donors, with incorporation or reduction of molecular oxygen. The oxygen incorporated need not be derived from O2 (EC 1.14.-.-) > With NADH or NADPH as one donor, and incorporation of one atom of oxygen (EC 1.14.13.-)
Reaction catalysed:
- 6-oxocineole + NADPH + O2 + H(+) = 1,6,6-trimethyl-2,7-dioxabicyclo[3.2.2]nonan-3-one + NADP(+) + H2O
Rhea reactions: 6-oxocineole + NADPH + O2 + H(+) = 1,6,6-trimethyl-2,7-dioxabicyclo[3.2.2]nonan-3-one + NADP(+) + H2O (RHEA:24324)
Comments:
- The product undergoes non-enzymic cleavage and subsequent ring closure to form the lactone 4,5-dihydro-5,5-dimethyl-4-(3-oxobutyl)furan-2(3H)-one.
